The Peptide-appended Pillar[5]arene (PAPA) Family (TC 1.D.177)

Transporter Classification Database family. Class 1: Channels/Pores; subclass 1.D: Non-Ribosomally Synthesized Channels.

The Peptide-appended Pillar[5]arene (PAPA) Family Peptide-appended pillar[5]arenes (PAPA) with an angstrom-scale pore size (∼4.5 Å) catalyze water transport owing to their conformational flexibility and high permeability. Water transport characteristics of this unique class of biomimetic pores in different membrane environments need to be described. Barden and Vashisth 2021 presented an inception-to-implementation description of the water dynamics triggered by PAPA in biological (lipid) and biomimetic (block copolymer) membranes by using molecular dynamics simulations. Simulations revealed significant conformational flexibility in regions of the peptide arms away from the central rigid PAP ring and its adjacent regions, and showed that insertion of PAPA channels is more favorable in lipids than in biomimetic membranes. Further, PAPA channels preserve single channel permeabilities of low free energy barriers in each type of membrane, and the number of internal H-bonding sites can be nicely correlated to single file water diffusivity. These simulation results are in great accord with other synthetic and biological water channels having sub-nm pore sizes.